TAF9 (SGD:S000004849)
GO-CAM causal activity model. Organism: Saccharomyces cerevisiae S288C.

Annotated activities:
- TAF9 has chromatin binding [PMID 10818000]
- TAF9 has molecular adaptor activity [PMID 9844639]
- TAF9 acts in RNA polymerase II preinitiation complex assembly [PMID 12840001]
- TAF9 acts in chromatin organization [PMID 9674426]
- TAF9 acts in transcription by RNA polymerase II [PMID 10747053]
Other statements:
- TAF9 (part of SAGA complex) [PMID 9674426]
- TAF9 (part of SLIK (SAGA-like) complex) [PMID 12446794]
- TAF9 (part of transcription factor TFIID complex) [PMID 10788514]